MNXR198352: reaction in the MetaNetX namespace

Reaction: N(7)-methyl-GTP + S-adenosyl-L-homocysteine = GTP + S-adenosyl-L-methionine
Mass and charge balanced.
Compounds:
- N(7)-methyl-GTP (MNXM1100465; chebi:87133), C11H15N5O14P3, charge -3, SMILES C[N+]1=CN([C@@H]2O[C@H](COP(=O)([O-])OP(=O)([O-])OP(=O)([O-])[O-])[C@@H](O)[C@H]2O)C2=C1C(=O)NC(N)=N2
- S-adenosyl-L-homocysteine (MNXM1102167; chebi:57856), C14H20N6O5S, charge 0, SMILES NC1=NC=NC2=C1N=CN2[C@@H]1O[C@H](CSCC[C@H]([NH3+])C(=O)[O-])[C@@H](O)[C@H]1O
- GTP (MNXM1103553; chebi:37565), C10H12N5O14P3, charge -4, SMILES NC1=NC2=C(N=CN2[C@@H]2O[C@H](COP(=O)([O-])OP(=O)([O-])OP(=O)([O-])[O-])[C@@H](O)[C@H]2O)C(=O)N1
- S-adenosyl-L-methionine (MNXM1363767; chebi:59789), C15H23N6O5S, charge 1, SMILES C[S+](CC[C@H]([NH3+])C(=O)[O-])C[C@H]1O[C@@H](N2C=NC3=C2N=CN=C3N)[C@H](O)[C@@H]1O

The same reaction in each source database:
- Rhea 46948: GTP + S-adenosyl-L-methionine = N(7)-methyl-GTP + S-adenosyl-L-homocysteine
